protein lateral suppressor
KEGG ortholog K27746
Symbol: LAS, SCL18

[Genes in model organisms]
Arabidopsis thaliana (thale cress): LAS
Oryza sativa japonica (Japanese rice): 107277661, 107278653
